Operon: paaABCDEFGHIJK
Species: Escherichia coli K-12 MG1655
Database: RegulonDB 14.5
Location: 1453927-1463438, forward strand
Promoter sequences: the transcription start is the capital letter

Genes in order:
1. paaA (b1388): phenylacetyl-CoA 1,2-epoxidase, monooxygenase subunit
2. paaB (b1389): phenylacetyl-CoA 1,2-epoxidase subunit B
3. paaC (b1390): phenylacetyl-CoA 1,2-epoxidase, structural subunit
4. paaD (b1391): phenylacetate degradation protein
5. paaE (b1392): phenylacetyl-CoA 1,2-epoxidase, reductase subunit
6. paaF (b1393): putative 2,3-dehydroadipyl-CoA hydratase
7. paaG (b1394): putative ring 1,2-epoxyphenylacetyl-CoA isomerase (oxepin-CoA forming)
8. paaH (b1395): 3-hydroxyadipyl-CoA dehydrogenase
9. paaI (b1396): phenylacetyl-CoA thioesterase
10. paaJ (b1397): β-ketoadipyl-CoA thiolase
11. paaK (b1398): phenylacetate-CoA ligase

Transcription units:
- paaJ, from promoter paaJp1, start -92 from paaJ, sequence ggagacaccttaactgctactgcgcaggtacgtcatcagggcaagcaaaccggtgtttacGacatcgaaattgttaaccaa. Weak evidence, PMID 30536863.
- paaJ, from promoter paaJp2, start -122 from paaJ, sequence acgattgattttttgcgtccaggctttgccggagacaccttaactgctactgcgcaggtaCgtcatcagggcaagcaaacc. Weak evidence, PMID 30536863.
- paaJ, from promoter paaJp3, start -249 from paaJ, sequence gaccgtcactgcacaaatgcttaacggtcatcaaagttgccacggcgggcagctattttcActggctgatactgcctttgc. Weak evidence, PMID 30536863.
- paaA, paaB, paaC, paaD, paaE, paaF, paaG, paaH, paaI, paaJ, paaK, from promoter paaAp (sigma70), start -62 from paaA, sequence atccgtcacagttcaaacatacaaaatttgtgattttacttaactattgtgtaactttcaTaaaacaatgtgattcgtgtt; activated by SlyA, IHF, CRP-cyclic-AMP, SrsR; repressed by PaaX, [2Fe-2S] cluster. Strong evidence, PMID 9748275.
